MNXR181264: alcohol dehydrogenase [NAD(P)+]

Reaction: (R)-(+)-citronellol (MNXM1370708) + NADP(+) (MNXM5) = decanal (MNXM7260) + NADPH (MNXM738702)
Not balanced or not checked.
Compounds:
- (R)-(+)-citronellol (MNXM1370708; chebi:10360), C10H20O, charge 0, SMILES CC(C)=CCC[C@@H](C)CCO
- NADP(+) (MNXM5; chebi:58349), C21H25N7O17P3, charge -3, SMILES NC(=O)C1=CC=C[N+]([C@@H]2O[C@H](COP(=O)([O-])OP(=O)([O-])OC[C@H]3O[C@@H](N4C=NC5=C4N=CN=C5N)[C@H](OP(=O)([O-])[O-])[C@@H]3O)[C@@H](O)[C@H]2O)=C1
- decanal (MNXM7260; chebi:31457), C10H20O, charge 0, SMILES CCCCCCCCCC=O
- NADPH (MNXM738702; chebi:57783), C21H26N7O17P3, charge -4, SMILES NC(=O)C1=CN([C@@H]2O[C@H](COP(=O)([O-])OP(=O)([O-])OC[C@H]3O[C@@H](N4C=NC5=C4N=CN=C5N)[C@H](OP(=O)([O-])[O-])[C@@H]3O)[C@@H](O)[C@H]2O)C=CC1
EC numbers: 1.1.1.71 (alcohol dehydrogenase [NAD(P)(+)])

The same reaction in each source database:
- ModelSEED rxn35929 (alcohol dehydrogenase [NAD(P)+]; ALCOHOL-DEHYDROGENASE-NADP+-RXN.c.metaexp.CPD-12877_CPD-8490_NADP_NADPH; alcohol dehydrogenase [NAD(P)]; alcohol:NAD(P)+ oxidoreductase; aldehyde reductase (NADPH/NADH); retinal reductase): NADP + H+ + beta-Citronellol = NADPH + Decanal
